L-lysine biosynthesis via DAP pathway in Helicobacter pylori (strain DSM 105292 / G27)

Class: Amino-acid biosynthesis

Sub-pathway: (S)-tetrahydrodipicolinate from L-aspartate
Step 3 of 4: 4-hydroxy-tetrahydrodipicolinate synthase, gene dapA (HPG27_415), UniProt B5Z6I0, EC 4.3.3.7
  L-aspartate 4-semialdehyde + pyruvate = (2S,4S)-4-hydroxy-2,3,4,5-tetrahydrodipicolinate + H2O + H(+) [RHEA:34171]
  Location: Cytoplasm
  Evidence for the pathway: by sequence model
Step 4 of 4: 4-hydroxy-tetrahydrodipicolinate reductase, gene dapB (HPG27_468), UniProt B5Z6N2, EC 1.17.1.8
  (S)-2,3,4,5-tetrahydrodipicolinate + NAD(+) + H2O = (2S,4S)-4-hydroxy-2,3,4,5-tetrahydrodipicolinate + NADH + H(+) [RHEA:35323]
  (S)-2,3,4,5-tetrahydrodipicolinate + NADP(+) + H2O = (2S,4S)-4-hydroxy-2,3,4,5-tetrahydrodipicolinate + NADPH + H(+) [RHEA:35331]
  Location: Cytoplasm
  Evidence for the pathway: by sequence model

Sub-pathway: LL-2,6-diaminopimelate from (S)-tetrahydrodipicolinate (succinylase route)
Step 3 of 3: Succinyl-diaminopimelate desuccinylase, gene dapE (HPG27_194), UniProt B5Z9Y1, EC 3.5.1.18
  N-succinyl-(2S,6S)-2,6-diaminopimelate + H2O = (2S,6S)-2,6-diaminopimelate + succinate [RHEA:22608]
  Cofactors: Zn(2+), Co(2+)
  Function: Catalyzes the hydrolysis of N-succinyl-L,L-diaminopimelic acid (SDAP), forming succinate and LL-2,6-diaminopimelate (DAP), an intermediate involved in the bacterial biosynthesis of lysine and meso-diaminopimelic acid, an essential component of bacterial cell walls.
  Evidence for the pathway: by sequence model

Sub-pathway: DL-2,6-diaminopimelate from LL-2,6-diaminopimelate
Step 1 of 1: Diaminopimelate epimerase, gene dapF (HPG27_525), UniProt B5Z6T7, EC 5.1.1.7
  (2S,6S)-2,6-diaminopimelate = meso-2,6-diaminopimelate [RHEA:15393]
  Location: Cytoplasm
  Evidence for the pathway: by sequence model
